ECSIT (ECSIT homolog (Drosophila))
Signalling relations curated in SPIKE. Organism: Homo sapiens.

- Interacts with: IMMT (Y2H) [PMID 17145710]; STRN4 (Y2H) [PMID 17145710]; TRAF6 [PMID 10465784]; SETDB1 (Y2H) [PMID 17145710]